# UDP-D-galactose + Tn antigen <=> UDP + Thomsen-Friedenreich antigen
KEGG reaction R05908

Equation:
UDP-D-galactose + Tn antigen <=> UDP + Thomsen-Friedenreich antigen

Pathways:
Mucin type O-glycan biosynthesis (map00512)
Other types of O-glycan biosynthesis (map00514)
Metabolic pathways (map01100)

Modules:
O-glycan biosynthesis, mucin type core (M00056)

Enzymes:
N-acetylgalactosaminide beta-1,3-galactosyltransferase (EC 2.4.1.122)

Orthologs:
glycoprotein-N-acetylgalactosamine 3-beta-galactosyltransferase (C1GALT1, K00731): human C1GALT1
C1GALT1-specific chaperone 1 (C1GALT2, C1GALT1C1, K09653): human C1GALT1C1, C1GALT1C1L

Cross-references:
RHEA: 56199 56203
